MNXR112675: R09238

Reaction: (S)-2-methyl-3-oxopropanoate + 2 H(+) + pyruvate = trans,trans-2,4-dihydroxy-5-methyl-6-oxo-2,4-hexadienoic acid + H2O
Mass and charge balanced.
Compounds:
- (S)-2-methyl-3-oxopropanoate (MNXM1105058; chebi:62413), C4H5O3, charge -1, SMILES C[C@@H](C=O)C(=O)[O-]
- H(+) (MNXM1; mnx:PROTON), H, charge 1, SMILES [H+]
- pyruvate (MNXM23; chebi:15361), C3H3O3, charge -1, SMILES CC(=O)C(=O)[O-]
- trans,trans-2,4-dihydroxy-5-methyl-6-oxo-2,4-hexadienoic acid (MNXM1107604; chebi:169981), C7H8O5, charge 0, SMILES C/C(C=O)=C(O)/C=C(/O)C(=O)O
- H2O (WATER; mnx:WATER), H2O, charge 0, SMILES [H]O[H]
EC numbers: 3.7.1.-

The same reaction in each source database:
- KEGG R09238: cis,cis-2,4-Dihydroxy-5-methyl-6-oxo-2,4-hexadienoate + H2O <=> (S)-Methylmalonate semialdehyde + Pyruvate
- ModelSEED rxn16100 (R09238): H2O + cis,cis-2,4-Dihydroxy-5-methyl-6-oxo-2,4-hexadienoate = Pyruvate + H+ + (S)-Methylmalonate semialdehyde
